Organism: Homo sapiens
Source: DisGeNet, disease

Members (3):
EDN1, GNAI3, PLCB4

Category: Auriculo-condylar syndrome